Regulation of PKA in committed cells
Modulation of the transcription regulatory program in yeast cells committed to sporulation. Gilgi Friedlander, et al. Genome Biol. 2006;7(3):R20-R20. PMC1557749, Figure 7

Regulation of PKA in committed cells. (a) The PKA pathway. The addition of glucose to a non-fermenting yeast culture results in a rapid increase in the cellular level of cyclic AMP (cAMP, red circle), which binds to the regulatory subunit of PKA, thereby releasing and activating the catalytic subunits. Arrows indicate activation and barred lines indicate inhibition. (b) BCY1 expression. (c,d) The average expression of PKA-responsive genes. The average is over (c) 161 PKA-induced and (d) 314 PKA-repressed genes (identified by [35]). Each expression pattern is accompanied by a colored bar indicating the log2 fold change.

Automatic matches of the figure's words to Homo sapiens gene names (unchecked): PRKAR2A, PRKAR2B, PRKAR1B, PRKACA, PRKACB, PRKAR1A, PRKACG
